MNXR121915: RXN-7225.c

Reaction: (+-)-dalbergioidin + dimethylallyl diphosphate = diphosphate + kievitone
Mass and charge balanced.
Compounds:
- (+-)-dalbergioidin (MNXM11298; chebi:65), C15H12O6, charge 0, SMILES O=C1C2=C(C=C(O)C=C2O)OCC1C1=C(O)C=C(O)C=C1
- dimethylallyl diphosphate (MNXM132; chebi:57623), C5H9O7P2, charge -3, SMILES CC(C)=CCOP(=O)([O-])OP(=O)([O-])[O-]
- diphosphate (MNXM11; chebi:33019), HO7P2, charge -3, SMILES [H]OP(=O)([O-])OP(=O)([O-])[O-]
- kievitone (MNXM3629; chebi:16832), C20H20O6, charge 0, SMILES CC(C)=CCC1=C(O)C=C(O)C2=C1OCC(C1=C(O)C=C(O)C=C1)C2=O

The same reaction in each source database:
- MetaCyc RXN-7225: dalbergioidin + prenyl diphosphate => kievitone + diphosphate
- ModelSEED rxn24263 (RXN-7225.c): DMAPP + (+-)-Dalbergioidin = PPi + H+ + Kievitone
